Organism: Pseudomonas fluorescens (strain ATCC BAA-477 / NRRL B-23932 / Pf-5)

Member: Phloroglucinol synthase, gene phlD (PFL_5957), UniProt Q4K418, EC 2.3.1.253
  3 malonyl-CoA + 3 H(+) = 1,3,5-trihydroxybenzene + 3 CO2 + 3 CoA [RHEA:50380] PMID:15826166, PMID:16931521, PMID:18437267
  Evidence for the pathway: by similarity
Member: 1H-pyrrole-2-carbonyl-[peptidyl-carrier protein] chlorinase, gene pltA (PFL_2787), UniProt Q4KCZ0, EC 1.14.19.56
  (1H-pyrrole-2-carbonyl)-[peptidyl-carrier protein] + 2 FADH2 + 2 chloride + 2 O2 => (4,5-dichloro-1H-pyrrole-2-carbonyl)-[peptidyl-carrier protein] + 2 FAD + 4 H2O [RHEA:56380] PMID:16162666
  (1H-pyrrole-2-carbonyl)-[peptidyl-carrier protein] + FADH2 + chloride + O2 => (5-chloro-1H-pyrrole-2-carbonyl)-[peptidyl-carrier protein] + FAD + 2 H2O [RHEA:56384] PMID:16162666
  (5-chloro-1H-pyrrole-2-carbonyl)-[peptidyl-carrier protein] + FADH2 + chloride + O2 => (4,5-dichloro-1H-pyrrole-2-carbonyl)-[peptidyl-carrier protein] + FAD + 2 H2O [RHEA:56388] PMID:16162666
  Evidence for the pathway: experimental (PMID:16162666)

Pathway: Antibiotic biosynthesis in Pseudomonas fluorescens (strain ATCC BAA-477 / NRRL B-23932 / Pf-5).
